Ortholog: relaxin family peptide receptor 4
KEGG ortholog K08398
Symbol: RXFP4, RLN3R2

Pathways:
* Neuroactive ligand-receptor interaction (map04080)
* Relaxin signaling pathway (map04926)

Functional classification:
* KEGG Orthology (KO) > Brite Hierarchies > Protein families: signaling and cellular processes > G protein-coupled receptors
* G protein-coupled receptors > Rhodopsin family > Peptide > Relaxin

Genes in model organisms:
* Homo sapiens (human): RXFP4
* Mus musculus (house mouse): Rxfp4

References:
* Fredriksson R et al. Seven evolutionarily conserved human rhodopsin G protein-coupled receptors lacking close relatives. FEBS Lett 554:381-8 (2003) doi:10.1016/S0014-5793(03)01196-7
